Causal activity model. Organism: Danio rerio.

1. activity of pmela [mutant phenotype: PMID 37833870]
   is causally upstream of or within eye pigmentation [mutant phenotype: PMID 37833870]

2. activity of pmela [mutant phenotype: PMID 37833870]
   is causally upstream of or within regulation of melanosome organization [mutant phenotype: PMID 37833870]
Other statements:
- eye pigmentation
- molecular_function
- pmela
- regulation of melanosome organization

Gene products: pmela

Model: Regulation of melanosome organization enabled by pmela Drer